tRNA splicing II (MetaCyc pathway; reactions matched in BKMS-react)

1. polycistronic tRNA precursor = 5'-half-tRNA molecule with a 2,3'-cyclic phosphate end + 3'-half-tRNA molecule with a 5'-OH end + tRNA intron with a 2,3'-cyclic phosphate and a 5'-hydroxyl terminus
   enzyme: tRNA-intron lyase (EC 4.6.1.16) [Homo sapiens TSEN2, TSEN34; Mus musculus Tsen2, Tsen34; Saccharomyces cerevisiae S288C SEN2, SEN34; Arabidopsis thaliana SEN1, SEN2]
   note: natural substrates, generic, polymer, nucleotide
   ids: MetaCyc 3.1.27.9-RXN
2. 5'-half-tRNA molecule with a 2,3'-cyclic phosphate end + 3'-half-tRNA molecule with a 5'-OH end + GTP + H2O = spliced tRNA + GMP + diphosphate + H+
   enzyme: 3'-phosphate/5'-hydroxy nucleic acid ligase (EC 6.5.1.8) [Homo sapiens RTCB; Mus musculus Rtcb; Escherichia coli K-12 rtcB]
   note: natural substrates, nucleotide
   ids: MetaCyc RXN-17942
Gene names in square brackets are Swiss-Prot proteins with that EC number.